Candidate Homo sapiens genes, from OCR of the figure and alias matching: FAS, TLR4, NLRP3, PPARA

Caption: Metabolic disturbance in the diabetic heart and prospective therapeutic targets. Thickened lines denote activated pathways, and dotted lines denote reduced pathway. (1) The therapeutic reduction of FAT/CD36 activity may attenuate myocardial steatosis, inflammation and oxidative stress, and further improve the energetic yield by shifting metabolism to glucose utilization. (2) Induction of specific PPAR isoforms such as PPARβ/δ may provide cardioprotection by down-regulating FA transporters and TAG synthesis and up-regulating GLUT4, β-oxidation enzymes, and anti-inflammatory transcripts. (3) The elevation of incretin signaling by GLP-1 agonists (or DPP-4 inhibitors) may also control insulin resistance and hyperlipidemia. GLP-1R-dependent actions may include the regulation of glucose and FA receptors trafficking to the sarcolemma, and the amelioration of apoptosis and fibrosis. IR, insulin receptor; FA-CoA, fatty acid-coenzyme A.
Paper: Targeting metabolic disturbance in the diabetic heart. Jesús Fuentes-Antrás, et al. Cardiovasc Diabetol. 2015;14:17. PMC4328972, Figure 1
Pathway figure: Metabolic disturbance in the diabetic heart and prospective therapeutic targets
